One subsystem of Published model mus_musculus, a genome-scale metabolic model of an organism that the file does not name: 52 reactions.
The model file names no subsystems; reactions are grouped by the subsystem or pathway that their identifiers have in BiGG, VMH, KEGG or MetaCyc, so a group may be only a fragment of its pathway.

1. rxn05776
   H2O → L-Proline  (cytosol)

2. L-Proline,2-oxoglutarate:oxygen oxidoreductase (4-hydroxylating)
   Oxygen + 2-Oxoglutarate + L-Proline → CO2 + Succinate + trans-4-Hydroxy-L-proline  (cytosol)

3. trans-4-Hydroxy-L-proline:(acceptor) oxidoreductase
   Acceptor + trans-4-Hydroxy-L-proline → Reduced acceptor + L-1-Pyrroline-3-hydroxy-5-carboxylate  (cytosol)

4. trans-4-Hydroxy-L-proline:NAD+ 5-oxidoreductase
   NADH + H+ + L-1-Pyrroline-3-hydroxy-5-carboxylate → trans-4-Hydroxy-L-proline  (cytosol)

5. trans-4-Hydroxy-L-proline:NADP+ 5-oxidoreductase
   NADPH + H+ + L-1-Pyrroline-3-hydroxy-5-carboxylate → trans-4-Hydroxy-L-proline  (cytosol)

6. N-succinyl-L-glutamate amidohydrolase
   H2O + N-Succinyl-L-glutamate → L-Glutamate + Succinate  (cytosol)

7. ATP:L-glutamate 5-phosphotransferase
   ATP + L-Glutamate → ADP + L-Glutamyl 5-phosphate  (cytosol)

8. L-Glutamate-5-semialdehyde:NADP+ 5-oxidoreductase (phosphorylationg)
   NADPH + H+ + L-Glutamyl 5-phosphate → L-Glutamate 5-semialdehyde  (cytosol)

9. Acetyl-CoA:L-glutamate N-acetyltransferase
   Acetyl-CoA + L-Glutamate → N-Acetyl-L-glutamate  (cytosol)

10. L-Arginine amidinohydrolase
   H2O + L-Arginine → L-Ornithine + Urea  (cytosol)

11. L-Ornithine carboxy-lyase
   L-Ornithine → CO2 + Putrescine  (cytosol)

12. Putrescine:oxygen oxidoreductase (deaminating)
   H2O + Oxygen + Putrescine ⇌ NH3 + H2O2 + 4-Aminobutanal  (cytosol)

13. 4-Aminobutyraldehyde:NAD+ oxidoreductase
   H2O + 4-Aminobutanal → NADPH + H+ + 4-Aminobutanoate  (cytosol)

14. L-Arginine:glycine amidinotransferase
   L-Arginine + 4-Aminobutanoate ⇌ L-Ornithine + 4-Guanidinobutanoate  (cytosol)

15. Acetyl-CoA:alkane-alpha,omega-diamine N-acetyltransferase
   Acetyl-CoA + Putrescine → N-Acetylputrescine  (cytosol)

16. N-Acetylputrescine:oxygen
   H2O + Oxygen + N-Acetylputrescine → NH3 + H2O2 + N4-Acetylaminobutanal  (cytosol)

17. N4-Acetylaminobutanal:NAD+ oxidoreductase
   H2O + N4-Acetylaminobutanal → NADH + H+ + 4-Acetamidobutanoate  (cytosol)

18. L-Arginine,NADPH:oxygen oxidoreductase (nitric-oxide-forming)
   NADPH + Oxygen + L-Arginine → L-Citrulline + Nitric oxide  (cytosol)

19. L-Arginine,NADPH:oxygen oxidoreductase (nitric-oxide-forming)
   NADPH + Oxygen + L-Arginine + H+ → H2O + N-(omega)-Hydroxyarginine  (cytosol)

20. N-(omega)-Hydroxyarginine,NADPH:oxygen oxidoreductase
   NADPH + Oxygen + H+ + 2 N-(omega)-Hydroxyarginine → 2 L-Citrulline + 2 Nitric oxide  (cytosol)

21. L-Arginine carboxy-lyase
   L-Arginine_mt [mitochondria] → CO2_mt [cytosol] + Agmatine_mt [mitochondria]

22. Agmatine amidinohydrolase
   H2O_mt [cytosol] + Agmatine_mt [mitochondria] → Urea_mt [mitochondria] + Putrescine_mt [mitochondria]

23. L-Arginine carboxy-lyase
   L-Arginine → CO2 + Agmatine  (cytosol)

24. N2-Acetyl-L-ornithine amidohydrolase
   H2O + N-Acetylornithine → Acetate + L-Ornithine  (cytosol)

25. L-Proline:NAD+ 5-oxidoreductase
   NADH + H+ + (S)-1-Pyrroline-5-carboxylate → L-Proline  (cytosol)

26. L-Proline:NADP+ 5-oxidoreductase
   NADPH + H+ + (S)-1-Pyrroline-5-carboxylate → L-Proline  (cytosol)

27. ATP:creatine N-phosphotransferase
   ATP + Creatine ⇌ ADP + Phosphocreatine  (cytosol)

28. ATP:creatine N-phosphotransferase
   ATP_mt + Creatine_mt ⇌ ADP_mt + Phosphocreatine_mt  (mitochondria)

29. D-Proline:oxygen oxidoreductase (deaminating)
   Oxygen + D-Proline → H2O2 + 1-Pyrroline-2-carboxylate  (cytosol)

30. cis-4-Hydroxy-D-proline:oxygen oxidoreductase (deaminating)
   Oxygen + cis-4-Hydroxy-D-proline → H2O2 + 1-Pyrroline-4-hydroxy-2-carboxylate  (cytosol)

31. L-erythro-4-Hydroxyglutamate:NAD+ oxidoreductase
   L-erythro-4-Hydroxyglutamate ⇌ H2O + NADH + L-4-Hydroxyglutamate semialdehyde  (cytosol)

32. L-erythro-4-Hydroxyglutamate:2-oxoglutarate aminotransferase
   2-Oxoglutarate + L-erythro-4-Hydroxyglutamate → L-Glutamate + D-4-Hydroxy-2-oxoglutarate  (cytosol)

33. D-4-Hydroxy-2-oxoglutarate glyoxylate-lyase
   D-4-Hydroxy-2-oxoglutarate → Pyruvate + Glyoxylate  (cytosol)

34. ATP:L-glutamate 5-phosphotransferase
   ATP_mt + L-Glutamate_mt → ADP_mt + L-Glutamyl 5-phosphate_mt  (mitochondria)

35. L-Glutamate-5-semialdehyde:NADP+ 5-oxidoreductase (phosphorylationg)
   NADPH_mt [mitochondria] + H+_mt [cytosol] + L-Glutamyl 5-phosphate_mt [mitochondria] → NADP+_mt [mitochondria] + Orthophosphate_mt [mitochondria] + L-Glutamate 5-semialdehyde_mt [mitochondria]

36. 4-Aminobutyraldehyde:NAD+ oxidoreductase
   H2O_mt [cytosol] + NADP+_mt [mitochondria] + 4-Aminobutanal_mt [mitochondria] → NADPH_mt [mitochondria] + H+_mt [cytosol] + 4-Aminobutanoate_mt [cytosol]

37. L-Proline:NADP+ 5-oxidoreductase
   NADPH_mt [mitochondria] + H+_mt [cytosol] + (S)-1-Pyrroline-5-carboxylate_mt [mitochondria] → NADP+_mt [mitochondria] + L-Proline_mt [cytosol]

38. L-1-Pyrroline-3-hydroxy-5-carboxylate:NADP+ oxidoreductase
   2 H2O_mt [cytosol] + NADP+_mt [mitochondria] + L-1-Pyrroline-3-hydroxy-5-carboxylate_mt [mitochondria] → NADPH_mt [mitochondria] + H+_mt [cytosol] + L-erythro-4-Hydroxyglutamate_mt [mitochondria]

39. trans-4-Hydroxy-L-proline:NADP+ 5-oxidoreductase
   NADPH_mt [mitochondria] + H+_mt [cytosol] + L-1-Pyrroline-3-hydroxy-5-carboxylate_mt [mitochondria] → NADP+_mt [mitochondria] + trans-4-Hydroxy-L-proline_mt [mitochondria]

40. L-Proline:NAD+ 5-oxidoreductase
   NADH_mt [cytosol] + H+_mt [cytosol] + (S)-1-Pyrroline-5-carboxylate_mt [mitochondria] → NAD+_mt [mitochondria] + L-Proline_mt [cytosol]

41. L-Glutamate 5-semialdehyde:NAD+ oxidoreductase
   H2O_mt [cytosol] + NAD+_mt [mitochondria] + L-Glutamate 5-semialdehyde_mt [mitochondria] → NADH_mt [cytosol] + L-Glutamate_mt [mitochondria] + H+_mt [cytosol]

42. trans-4-Hydroxy-L-proline:NAD+ 5-oxidoreductase
   NADH_mt [cytosol] + H+_mt [cytosol] + L-1-Pyrroline-3-hydroxy-5-carboxylate_mt [mitochondria] → NAD+_mt [mitochondria] + trans-4-Hydroxy-L-proline_mt [mitochondria]

43. L-1-Pyrroline-3-hydroxy-5-carboxylate:NAD+ oxidoreductase
   2 H2O_mt [cytosol] + NAD+_mt [mitochondria] + L-1-Pyrroline-3-hydroxy-5-carboxylate_mt [mitochondria] → NADH_mt [cytosol] + H+_mt [cytosol] + L-erythro-4-Hydroxyglutamate_mt [mitochondria]

44. L-erythro-4-Hydroxyglutamate:NAD+ oxidoreductase
   NAD+_mt [mitochondria] + L-erythro-4-Hydroxyglutamate_mt [mitochondria] ⇌ H2O_mt [cytosol] + NADH_mt [cytosol] + L-4-Hydroxyglutamate semialdehyde_mt [mitochondria]

45. L-Arginine amidinohydrolase
   H2O_mt [cytosol] + L-Arginine_mt [mitochondria] → L-Ornithine_mt [cytosol] + Urea_mt [mitochondria]

46. L-Ornithine:2-oxo-acid aminotransferase
   2-Oxoglutarate_mt [cytosol] + L-Ornithine_mt [cytosol] ⇌ L-Glutamate_mt [mitochondria] + L-Glutamate 5-semialdehyde_mt [mitochondria]

47. Carbamoyl-phosphate:L-ornithine carbamoyltransferase
   L-Ornithine_mt [cytosol] + Carbamoyl phosphate_mt [mitochondria] → Orthophosphate_mt [mitochondria] + L-Citrulline_mt [cytosol]

48. L-Arginine:glycine amidinotransferase
   L-Arginine_mt [mitochondria] + 4-Aminobutanoate_mt [cytosol] ⇌ L-Ornithine_mt [cytosol] + 4-Guanidinobutanoate_mt [mitochondria]

49. N-Acetylputrescine:oxygen
   H2O_mt [cytosol] + Oxygen_mt [cytosol] + N-Acetylputrescine_mt [mitochondria] → NH3_mt [cytosol] + H2O2_mt [mitochondria] + N4-Acetylaminobutanal_mt [mitochondria]

50. N4-Acetylaminobutanal:NAD+ oxidoreductase
   H2O_mt [cytosol] + NAD+_mt [mitochondria] + N4-Acetylaminobutanal_mt [mitochondria] → NADH_mt [cytosol] + H+_mt [cytosol] + 4-Acetamidobutanoate_mt [mitochondria]

51. L-erythro-4-Hydroxyglutamate:2-oxoglutarate aminotransferase
   2-Oxoglutarate_mt [cytosol] + L-erythro-4-Hydroxyglutamate_mt [mitochondria] → L-Glutamate_mt [mitochondria] + D-4-Hydroxy-2-oxoglutarate_mt [mitochondria]

52. L-proline:(acceptor) oxidoreductase
   Acceptor_mt [mitochondria] + L-Proline_mt [cytosol] → Reduced acceptor_mt [mitochondria] + (S)-1-Pyrroline-5-carboxylate_mt [mitochondria]

Subsystem: Arginine and proline metabolism